Pathway figure: The Hippo pathway in heart regeneration and homeostasis
Paper: The Hippo Pathway in Cardiac Regeneration and Homeostasis: New Perspectives for Cell-Free Therapy in the Injured Heart. Mingjie Zheng, et al. Biomolecules. 2020 Jul;10(7):1024. PMC7407108, F2

Caption: The role of the Hippo pathway in heart regeneration and homeostasis. The Hippo pathway plays different roles in different cardiac cell types. When Hippo signaling is on (shown in red), it maintains heart homeostasis and inhibits CM apoptosis and activated CFs. After an injury, the damaged area in the heart consists of dead cardiomyocytes, activated cardiac fibroblasts, extracellular matrix (ECM), and immune cells including macrophages and T-regulatory (Treg) cells. When the heart is injured, the homeostasis of the heart is destroyed. Damage signals induce an immune response that activates resident macrophages, which release pro-inflammatory cytokines to induce inflammation and fibrosis. Resting cardiac fibroblasts induced into activated CFs and myofibroblasts, then activate CFs which promotes fibrosis in the damaged area. Cardiac fibroblasts activation also can be achieved through inhibition of the Hippo pathway. In cardiomyocytes, Yap activation induces cardiomyocytes to re-enter the cell cycle and proliferate when Hippo signaling is off (shown in green). YAP5SA overexpression promotes the generation of new cardiomyocytes and reorganizes chromatin accessibility to a proliferative fetal-like state. In epicardial cells, the Hippo pathway promotes the secretion of cytokines such as interferon-γ (IFNγ), which recruits T-regulatory (Treg) cells. Treg cells inhibit inflammation and fibrosis, promote cardiac repair and revascularization.
